Interferon alfacon-1 Action Pathway (SMP0126028, PW127602)

Organism: Homo sapiens
Category: Drug Action

Summary:
Interferon alfacon-1 is a recombinant non-naturally occurring type 1 interferon. This drug is used as a treatment of hairy cell leukemia, malignant melanoma, and IDS-related Kaposi's sarcoma. Interferon alfacon-1 binds to type 1 interferon receptors (IFNAR1 and IFNAR2c) which, upon dimerization, activate two Jak tyrosine kinases (Jak1 and Tyk2). This receptor complex also phosphorylates STAT3 homodimers. The IFNAR complex phosphorylates STAT5 which binds with Crk-like protein (CRKL). This activates the transcription of gamma-activated sequence (GAS) elements, which activates an inflammatory response and immunoregulation. The main pathway of IFNAR1 and IFNAR2 is through the phosphorylation of STAT1 and STAT2. Together with interferon regulatory factor (IRF9) they form the interferon-stimulated gene factor 3 (ISGF3). The ISGF3 translocates to the nucleus and initiates the transcription of the Interferon-sensitive response element (ISRE). This leads to an antiviral response, immunoregulation, antigen presentation, and checkpoint proteins. THE ISRE genes also activate IFN-regulated genes. These along with lipopolysaccharides or foreign pathogens activates interferon Regulatory Factor 7 (IRF7). IRF7 is phosphorylated and bound with nuclear factor kappa B (NFKB). This causes the induction of type 1 INFs, which further activates the pathway. IFNAR1 and IFNAR2 signal through TYK2 and JAK1 to also trigger the activation of the NFKB pathway through phosphorylated STAT3, phosphoinositide 3-kinase (PI3K), protein kinase B (AKT), and TNF receptor-associated factors (TRAFs). They act through IKKa and IKKb to drive NFKB induction of genes associated with survival signals, antigen processing and presentation, and proliferation. This molecule is administered as an subcutaneous injection.

Proteins:
Interferon gamma (IFNG, P01579); Interferon alpha/beta receptor 1 (IFNAR1, P17181); Interferon alpha/beta receptor 2 (IFNAR2, P48551); Interleukin-10 receptor subunit alpha (IL10RA, Q13651); Interleukin-10 receptor subunit beta (IL10RB, Q08334); NF-kappa-B essential modulator (IKBKG, Q9Y6K9); RAC-beta serine/threonine-protein kinase (AKT2, P31751); Inhibitor of nuclear factor kappa-B kinase subunit beta (IKBKB, O14920)

Genes in the diagram:
IFNGR1, IFNGR2, IL10, STAT3, TRAF1, PDPK1, RS1, IRF7, STAT1, STAT5A, CRKL, IRF9, STAT2, CHUK, NFKB1, JAK1, TYK2, JAK2

Compounds and other labels in the diagram:
Antigen; Lipopolysaccharide; Phosphate; Proliferation

References:
PMID 29126136, PMID 17139284, PMID 17016423, PMID 12528473, PMID 11752352, PMID 8836913, PMID 18031187, PMID 9630560, PMID 10688651, PMID 12359225, PMID 19361440, PMID 1848670